Mitochondrial-Preproteins (cpd27522) in ModelSEED biochemistry

Synonyms: a mitochondrial preprotein including a mitochondrial targeting sequence

MetaCyc Mitochondrial-Preproteins

Consumed in:
- Mitochondrial-Preproteins <=> Peptides + Processed-Mitochondrial-Proteins (rxn18152, EC 3.4.24.64)
- H2O + Mitochondrial-Preproteins <=> Peptides-holder + MPP-processed-mitochonrial-proteins (rxn41382, EC 3.4.24.64)